TLR4: innate immunity interactions
Curated in InnateDB. Organism: Homo sapiens.

- AHSG physically interacts with TLR4 (physical interaction). anti bait coimmunoprecipitation, PMID 22842477
- CD14 interacts with TLR4 (physical association). fluorescent resonance energy transfer, monocyte, PMID 11745332
- CD14 physically interacts with TLR4 (physical interaction). coimmunoprecipitation, kidney cell line, PMID 12196527
- CIRBP interacts with TLR4 (physical association). surface plasmon resonance array, PMID 24097189
- Complex of 18 interactors (physical association). anti tag coimmunoprecipitation, epithelial cell, embryonic kidney cell line, PMID 21903422
- Complex of 3 interactors (physical association). affinity chromatography technology, PMID 18990700
- Complex of 3 interactors (physical association). affinity technology, PMID 23667563
- Complex of 3 interactors (physical association). anti bait coimmunoprecipitation, astrocyte, brain, PMID 20379791; affinity chromatography technology, PMID 21911421; affinity chromatography technology, PMID 20379791
- Complex of 3 interactors (physical association). anti tag coimmunoprecipitation, epithelial cell, embryonic kidney cell line, PMID 21903422
- Complex of 3 interactors (physical association). coimmunoprecipitation, monocyte, peripheral blood, PMID 20037584
- Complex of 3 interactors (physical association). surface plasmon resonance array, PMID 24097189
- Complex of 3 interactors (physical interaction). surface plasmon resonance array, PMID 22842477
- Complex of 4 interactors (physical association). affinity technology, PMID 23667563
- Complex of 5 interactors (physical association). anti tag coimmunoprecipitation, epithelial cell, embryonic kidney cell line, PMID 21829704
- Complex of 5 interactors (physical association). coimmunoprecipitation, epithelial cell, embryonic kidney cell line, PMID 15866876
- DCN interacts with TLR4 (physical association). pull down, epithelial cell, embryonic kidney cell line, PMID 22087031
- EGFR physically interacts with TLR4 (physical interaction). coimmunoprecipitation, epithelial cell, epidermis, PMID 17126326
- ELAVL1 interacts with TLR4 (transcriptional regulation; TLR4 rna). coimmunoprecipitation, smooth muscle cell, aorta smooth muscle cell line, PMID 16990552
- F2RL1 interacts with TLR4 (physical association). anti tag coimmunoprecipitation, kidney cell line, PMID 18622013
- HSP90B1 physically interacts with TLR4 (physical interaction). anti tag coimmunoprecipitation, B cell, PMID 11584270
- HSPA14 interacts with TLR4 (physical association). pull down, dendritic cell, peripheral blood, PMID 21730052
- IDBG-408635 interacts with TLR4 (transcriptional regulation; IDBG-408635 rna, TLR4 rna). enzymatic study, epithelial cell, cervical cancer cell line, PMID 21329689
- IRF4 interacts with TLR4 (physical association; TLR4 dna). chromatin immunoprecipitation assays, monocyte, peripheral blood, PMID 12676954
- IRF8 interacts with TLR4 (physical association; TLR4 dna). chromatin immunoprecipitation assays, monocyte, histiocytic lymphoma cell, PMID 15371411
- LY86 physically interacts with TLR4 (physical interaction). anti tag coimmunoprecipitation, B-lymphoblast, PMID 11584270
- LY96 interacts with TLR4 (physical association). anti tag coimmunoprecipitation, pro-B cell, peripheral blood, PMID 10359581; anti tag coimmunoprecipitation, kidney cell line, PMID 11435474; solid phase assay, PMID 15557191; surface plasmon resonance, PMID 15557191; biotin tag, PMID 17056597; solid phase assay, PMID 17056597; anti tag coimmunoprecipitation, epithelial cell, cervical cancer cell line, PMID 11976338; anti tag coimmunoprecipitation, kidney cell line, PMID 16272300; anti tag coimmunoprecipitation, kidney cell line, PMID 11160242; anti tag coimmunoprecipitation, kidney cell line, PMID 15694388; affinity chromatography technology, epithelial cell, cervical cancer cell line, PMID 14607928; anti tag coimmunoprecipitation, kidney cell line, PMID 12960171; anti tag coimmunoprecipitation, kidney cell line, PMID 15728506; anti tag coimmunoprecipitation, kidney cell line, PMID 11593030; nuclear magnetic resonance, PMID 22433852; coimmunoprecipitation, PMID 10359581; x ray scattering, PMID 22532668; anti tag coimmunoprecipitation, PMID 19060881; molecular sieving, PMID 19252480; solid phase assay, PMID 22474354
- LY96 interacts with TLR4 (physical association). molecular sieving, PMID 17803912; affinity chromatography technology, PMID 11976338; affinity chromatography technology, PMID 10359581; surface plasmon resonance array, PMID 24097189
- MAL physically interacts with TLR4 (physical interaction). pull down, PMID 22485159
- MBL2 interacts with TLR4 (physical association). solid phase assay, PMID 19840833; coimmunoprecipitation, PMID 19840833
- MBL2 physically interacts with TLR4 (physical interaction). far western blotting, PMID 21383675
- MYD88 physically interacts with TLR4 (physical interaction). coimmunoprecipitation, monocyte, peripheral blood, PMID 17228323; anti tag coimmunoprecipitation, kidney cell line, PMID 12888566; gst pull down, PMID 12888566; anti tag coimmunoprecipitation, kidney cell line, PMID 15728506; coimmunoprecipitation, epithelial cell, epidermis, PMID 17126326; anti tag coimmunoprecipitation, kidney cell line, PMID 9625770; gst pull down, kidney cell line, PMID 12646618; protein complementation assay, PMID 20048342; protein complementation assay, PMID 18221795; two hybrid, PMID 15107846; pull down, PMID 12646618
- NEU1 interacts with TLR4 (physical association). coimmunoprecipitation, epithelial cell, embryonic kidney cell line, PMID 19430901
- NOX4 physically interacts with TLR4 (physical interaction). gst pull down, PMID 15356101; two hybrid, PMID 15356101
- RIPK2 physically interacts with TLR4 (physical interaction). anti tag coimmunoprecipitation, kidney cell line, PMID 15691841
- SFTPA1 physically interacts with TLR4 (physical interaction). solid phase assay, PMID 16754682; surface plasmon resonance, PMID 16754682
- SFTPA2 physically interacts with TLR4 (physical interaction). coimmunoprecipitation, PMID 16754682
- SFTPD physically interacts with TLR4 (physical interaction). solid phase assay, PMID 16834340
- SIGIRR physically interacts with TLR4 (physical interaction). anti tag coimmunoprecipitation, kidney cell line, PMID 12925853; coimmunoprecipitation, kidney cell line, PMID 15866876
- SPI1 interacts with TLR4 (physical association; TLR4 dna). electrophoretic mobility supershift assay, monocyte, peripheral blood, PMID 10734131
- SYK physically interacts with TLR4 (physical interaction). coimmunoprecipitation, neutrophil, PMID 14699155; coimmunoprecipitation, monocyte, peripheral blood, PMID 17228323
- TICAM1 interacts with TLR4 (physical association). coimmunoprecipitation, monocyte, peripheral blood mononuclear cell, PMID 19656901; affinity chromatography technology, PMID 19656901
- TICAM1 physically interacts with TLR4 (physical interaction). anti tag coimmunoprecipitation, kidney cell line, PMID 14519765
- TIRAP interacts with TLR4 (physical association). two hybrid, PMID 19717524; affinity chromatography technology, epithelial cell, embryonic kidney cell line, PMID 19717524; affinity chromatography technology, PMID 17258210; anti tag coimmunoprecipitation, epithelial cell, embryonic kidney cell line, PMID 21873236; mammalian protein protein interaction trap, epithelial cell, embryonic kidney cell line, PMID 22139835; affinity chromatography technology, PMID 11526399; affinity chromatography technology, PMID 11544529; affinity chromatography technology, PMID 21903422; anti tag coimmunoprecipitation, fibroblast, embryonic kidney cell line, PMID 24265315
- TIRAP physically interacts with TLR4 (physical interaction). anti tag coimmunoprecipitation, kidney cell line, PMID 14517278; anti tag coimmunoprecipitation, kidney cell line, PMID 11526399; gst pull down, PMID 11526399; gst pull down, PMID 12646618; anti tag coimmunoprecipitation, kidney cell line, PMID 11544529; protein complementation assay, PMID 20048342; protein complementation assay, PMID 18221795; protein complementation assay, PMID 17258210; pull down, PMID 11526399
- TLR1 physically interacts with TLR4 (physical interaction). anti tag coimmunoprecipitation, kidney cell line, PMID 11932926
- TLR4 interacts with IRAK4 (physical association). anti bait coimmunoprecipitation, monocyte, peripheral blood, PMID 21220427; affinity chromatography technology, PMID 21220427
- TLR4 interacts with MIRLET7B (transcriptional regulation; MIRLET7B rna, TLR4 rna). enzymatic study, epithelial cell, embryonic kidney cell line, PMID 23437218
- TLR4 interacts with MYD88 (physical association). anti bait coimmunoprecipitation, PMID 17126326; two hybrid, PMID 19717524; affinity chromatography technology, epithelial cell, embryonic kidney cell line, PMID 19717524; affinity chromatography technology, PMID 17258210; affinity chromatography technology, PMID 10952994; affinity chromatography technology, PMID 21911421
- TLR4 interacts with MYH9 (physical association). coimmunoprecipitation, blood platelet, PMID 24489676
- TLR4 interacts with TICAM2 (physical association). anti tag coimmunoprecipitation, epithelial cell, embryonic kidney cell line, PMID 21903422; mammalian protein protein interaction trap, epithelial cell, embryonic kidney cell line, PMID 22139835; affinity chromatography technology, PMID 21903422; anti tag coimmunoprecipitation, fibroblast, embryonic kidney cell line, PMID 24265315
- TLR4 physically associates with TLR4 (physical association). molecular sieving, PMID 17803912; mammalian protein protein interaction trap, epithelial cell, embryonic kidney cell line, PMID 22139835; anti tag coimmunoprecipitation, PMID 23059983
- TLR4 physically interacts with BTK (physical interaction). two hybrid, PMID 12724322
- TLR4 physically interacts with CNPY3 (physical interaction). coimmunoprecipitation, kidney cell line, PMID 16849487; anti tag coimmunoprecipitation, pro-B cell, peripheral blood, PMID 16849487; anti tag coimmunoprecipitation, pro-B cell, peripheral blood, PMID 16338228
- TLR4 physically interacts with IRAK1 (physical interaction). anti tag coimmunoprecipitation, kidney cell line, PMID 9625770
- TLR4 physically interacts with RNF216 (physical interaction). two hybrid, PMID 15107846
- TLR4 physically interacts with TLR5 (physical interaction). anti tag coimmunoprecipitation, fibroblast, kidney, PMID 12794153
- TLR4 physically interacts with TREM1 (physical interaction). coimmunoprecipitation, neutrophil, mononuclear cell, PMID 17098818
- TMED7 physically interacts with TLR4 (physical interaction). anti tag coimmunoprecipitation, kidney cell line, PMID 14517278; two hybrid, PMID 14519765; anti tag coimmunoprecipitation, kidney cell line, PMID 14519765
- TOLLIP physically interacts with TLR4 (physical interaction). gst pull down, PMID 11751856; anti tag coimmunoprecipitation, kidney cell line, PMID 11751856; anti tag coimmunoprecipitation, kidney cell line, PMID 11441107; pull down, PMID 11751856
- TP53 interacts with TLR4 (transcriptional regulation). chromatin immunoprecipitation assay, T cell, peripheral blood, PMID 21483755
- UBQLN1 interacts with TLR4 (physical association). two hybrid, PMID 21695056